Relations of Homo sapiens SDHA in KEGG, through Pathway Commons
The pairs below are inferred automatically from reactions and complexes. Any citations are for those, not for the pair itself.

SDHA catalyses a step that follows the step catalysed by BBOX1; CH25H; CHDH; FADS2; GPD2; HMOX1; HMOX2; L2HGDH; OXCT2 [PMID 6945861, 8682198, 8751852, 10964512, 11756565, 14249115 and 11 more]; PLOD1; PLOD2; PLOD3; RETSAT; SCD5; SRD5A3; TMLHE [PMID 8682198, 11431483, 14249115, 14946179, 15652751, 15754339 and 9 more].
SDHA catalyses a step that precedes the step catalysed by CH25H; CHDH [PMID 6945861, 15321791]; FADS2; GCDH [PMID 6945861]; GPD2 [PMID 6945861, 8549872, 11385633]; OXCT2 [PMID 6945861, 10964512, 11756565]; RETSAT; SCD5; SRD5A3.